An AMPK-FOXO pathway mediates the extension of lifespan induced by a novel method of dietary restriction in C. elegans
An AMPK-FOXO pathway mediates the extension of lifespan induced by a novel method of dietary restriction in C. elegans. Eric L. Greer, et al. Curr Biol. ;17(19):1646-1656. PMC2185793, Figure 7

Different methods of dietary restriction may activate distinct signaling pathways or activate them to varying degrees. The table below the figure summarizes which pathways have been tested. Orange question marks indicate conflicting reports in the literature [, , ] and a red question mark indicates yet unconfirmed interactions in C. elegans. sDR: solid plate DR; bDR: liquid DR described in [, ]; lDR: liquid DR described in []; DD: dietary deprivation [, ]; axenic: absence of bacteria in liquid culture []; peptone: dilution of peptone in plates []; CDLM: chemically defined liquid media []. D: dependency; I: independency; NT: not tested. *: the daf-2 mutation is not a null mutation, which could affect the interpretation of the results. clk-1: mutant of a gene necessary for ubiquinone biosynthesis [].

Text mining of the figure suggests these Caenorhabditis elegans genes: eat-2, aak-2, sir-2.1, daf-16, let-363, pha-4, skn-1, daf-2, clk-1
